Compound: Euponin
KEGG compound C09449

Properties
* Formula: C20H24O6
* Exact mass: 360.1573
* Mol weight: 360.40

Classification
* Phytochemical compounds > Terpenoids > Sesquiterpenoids (C15) > Guaianolide

Cross-references
* CAS: 70469-59-9
* PubChem: 11640
* KNApSAcK: C00003282
* NIKKAJI: J2.770.038A
